MNXR184938: reaction in the MetaNetX namespace

Reaction: (indol-3-yl)acetate (MNXM383) + Glucosylated-Glucose-Acceptors (MNXM731054) = N-beta-D-glucosyl-(indol-3-yl)acetate (MNXM8731)
Not balanced or not checked.
Compounds:
- (indol-3-yl)acetate (MNXM383; chebi:30854), C10H8NO2, charge -1, SMILES O=C([O-])CC1=CNC2=C1C=CC=C2
- Glucosylated-Glucose-Acceptors (MNXM731054; seedM:cpd27171), C6H11O6*, charge 0, SMILES [*]OC1O[C@H](CO)[C@@H](O)[C@H](O)[C@H]1O
- N-beta-D-glucosyl-(indol-3-yl)acetate (MNXM8731; metacycM:CPD-9567), C16H18NO7, charge -1, SMILES O=C([O-])CC1=CN([C@@H]2O[C@H](CO)[C@@H](O)[C@H](O)[C@H]2O)C2=C1C=CC=C2

The same reaction in each source database:
- ModelSEED rxn43052: Indoleacetate + Glucosylated-Glucose-Acceptors = IAA-N-Glc
